References for The Insect/Fungal Defensin (Insect/Fungal Defensin) Family (TC 1.C.47)

Kourie, J.I. and A.A. Shorthouse (2000). Properties of cytotoxic peptide-formed ion channels. Am. J. Physiol. Cell Physiol. 278: C1063-C1087.
Mygind, P.H., R.L. Fischer, K.M. Schnorr, M.T. Hansen, C.P. Sönksen, S. Ludvigsen, D. Raventós, S. Buskov, B. Christensen, L. De Maria, O. Taboureau, D. Yaver, S.G. Elvig-Jørgensen, M.V. Sørensen, B.E. Christensen, S. Kjaerulff, N. Frimodt-Moller, R.I. Lehrer, M. Zasloff, and H.H. Kristensen. (2005). Plectasin is a peptide antibiotic with therapeutic potential from a saprophytic fungus. Nature 437: 975-980.
Zhu, S. (2008). Discovery of six families of fungal defensin-like peptides provides insights into origin and evolution of the CSalphabeta defensins. Mol Immunol 45: 828-838.